# Neurophysin II
KEGG compound C16078

[Properties]
Sequence: Ala Met Ser Asp Leu Glu Leu Arg Gln Cys Leu Pro Cys Gly Pro Gly Gly Lys Gly Arg Cys Phe Gly Pro Ser Ile Cys Cys Ala Asp Glu Leu Gly Cys Phe Val Gly Thr Ala Glu Ala Leu Arg Cys Gln Glu Glu Asn Tyr Leu Pro Ser Pro Cys Gln Ser Gly Gln Lys Ala Cys Gly Ser Gly Gly Arg Cys Ala Ala Phe Gly Val Cys Cys Asn Asp Glu Ser Cys Val Thr Glu Pro Glu Cys Arg Glu Gly Phe His Arg Arg Ala (Disulfide bridge: 10-54; 13-27; 21-44; 28-34; 61-73; 67-85; 74-79)
Type: Peptide
Organism: Homo sapiens

[Classification]
Bioactive peptides > Pituitary hormones > Posterior pituitary hormone

[Cross-references]
PubChem: 47205388
ChEBI: 201754 80294
NIKKAJI: J2.797.619K
